Regulon: PyrR regulon
Organism: Mycobacterium flavescens PYR-GCK
Source: RegPrecise 3
Regulator type: RNA regulatory element
Size: 7 genes in 1 operons
Method: comparative genomics reconstruction; positions are relative to the first gene's start codon
Biological process: Pyrimidine metabolism
Effector: PyrR
Regulator family: RF00515
Regulog: PyrR - Mycobacteriaceae

Regulated operons:
Operon pyrR-pyrB-pyrC-Mflv_3745-carA-carB-pyrF
  Element: GACATCCTTTAACGA... at -53 (score 28.1)
  pyrR (Mflv_3748): Uracil phosphoribosyltransferase (EC 2.4.2.9) / Pyrimidine operon regulatory protein PyrR
  pyrB (Mflv_3747): Aspartate carbamoyltransferase (EC 2.1.3.2)
  pyrC (Mflv_3746): Dihydroorotase (EC 3.5.2.3)
  Mflv_3745: Integral membrane protein
  carA (Mflv_3744): Carbamoyl-phosphate synthase small chain (EC 6.3.5.5)
  carB (Mflv_3743): Carbamoyl-phosphate synthase large chain (EC 6.3.5.5)
  pyrF (Mflv_3742): Orotidine 5'-phosphate decarboxylase (EC 4.1.1.23)
